A lipid-related gene of Rattus norvegicus (LIPID MAPS Proteome Database).

Function: Negative regulator of sphingolipid synthesis. May indirectly regulate endoplasmic reticulum-mediated Ca(+2) signaling (By similarity)
Similarity: Belongs to the ORM family
Subcellular Location: Endoplasmic reticulum membrane {ECO:0000250}; Multi-pass membrane protein .
Subunit: Interacts with SPTLC1
GO process: ceramide metabolic process (ISS)
GO component: endoplasmic reticulum (ISS); integral component of membrane (IEA); SPOTS complex (ISS)
Domains: ORMDL family

The entry described above is Ormdl3, ORMDL sphingolipid biosynthesis regulator 3 (Rattus norvegicus).